Npc1l1
Organism: Mus musculus
Protein name: NPC1-like intracellular cholesterol transporter 1

Ligands in cell-cell communication lists:
- Cholesterol: listed by MEBOCOST; metabolite receptor; PMID 21763723
- alpha-Tocopherol: listed by MEBOCOST; metabolite receptor